Regulon: PhnF regulon
Organism: Mycobacterium abscessus ATCC 19977
Source: RegPrecise 3
Regulator type: Transcription factor
Size: 7 genes in 2 operons
Method: comparative genomics reconstruction; positions are relative to the first gene's start codon
Biological process: Phosphonate utilization; 2-aminoethylphosphonate utilization
Regulator family: GntR/Others
Regulator locus tag: MAB_1498c
Regulog: PhnF - Mycobacteriaceae

Regulated operons:
- phnF. Sites: ATTGGTCTAGACCAAT at -198 (score 6.4); ATTGGTATAGACCAAT at -151 (score 6.4). Genes: phnF (MAB_1498c): Transcriptional regulator for phosphonate utilization, GntR family.
- COG0665-phnX-phnS-phnT-phnU-phnV. Sites: ATTGGTCTATACCAAT at -79 (score 6.4); ATTGGTCTAGACCAAT at -32 (score 6.4). Genes: COG0665 (MAB_1499): Putative FAD dependent oxidoreductase; phnX (MAB_1500): Phosphonoacetaldehyde hydrolase (EC 3.11.1.1); phnS (MAB_1501): Probable 2-aminoethylphosphonate ABC transporter, periplasmic protein; phnT (MAB_1502): Probable 2-aminoethylphosphonate ABC transporter, ATP-binding protein; phnU (MAB_1503): Probable 2-aminoethylphosphonate ABC transporter, permease protein 1; phnV (MAB_1504): Probable 2-aminoethylphosphonate ABC transporter, permease protein 2.
